3'-phosphoadenylyl-sulfate:dermatan 6'-sulfotransferase
KEGG reaction R07288

[Equation]
3'-Phosphoadenylyl sulfate + Dermatan <=> Adenosine 3',5'-bisphosphate + Dermatan 6'-sulfate

[Compounds]
3'-Phosphoadenylyl sulfate (C00053, C10H15N5O13P2S)
Adenosine 3',5'-bisphosphate (C00054, C10H15N5O10P2)
Dermatan (C01490, (C14H21NO11)n)
Dermatan 6'-sulfate (C15558, (C14H21NO14S)n)

[Substrate-product pairs]
3'-Phosphoadenylyl sulfate / Adenosine 3',5'-bisphosphate (RC00007)
Dermatan / Dermatan 6'-sulfate (RC00134)

[Enzymes]
chondroitin 6-sulfotransferase (EC 2.8.2.17)

[Orthologs]
chondroitin 6-sulfotransferase 3 (CHST3, K01020): human CHST3
chondroitin 6-sulfotransferase 7 (CHST7, K04743): human CHST7
